# Cellopentaose
KEGG glycan G00546
Also called: (Glc)5

Properties:
- Mass: 828.7
- Composition: (Glc)5

Reactions:
- Cellopentaose + H2O <=> Cellotetraose + D-Glucose (R06107, EC 3.2.1.74)
- Cellohexaose + H2O <=> Cellopentaose + D-Glucose (R06109, EC 3.2.1.74)

Comment:
- Same as: C06218

Cross-references:
- CCSD
- :
- 2586
- 4704
- 8355
- 10576
- 11282
- 12448
- 13222
- 13923
- 13925
- 15946
- 18049
- 18143
- 18379
- 18548
- 20415
- 23546
- 26542
- GlyTouCan:
- G49725SZ
- JCGGDB:
- JCGG-STR002562
